# Adenosylmethionine-8-amino-7-oxononanoate aminotransferase (bioA, PA0420); also called 7,8-diamino-pelargonic acid aminotransferase, DAPA AT, DAPA aminotransferase, Diaminopelargonic acid synthase

Organism: Pseudomonas aeruginosa PAO1
Location: Cytoplasm
General function: Involved in transaminase activity
Specific function: Catalyzes the transfer of the alpha-amino group from S- adenosyl-L-methionine (SAM) to 7-keto-8-aminopelargonic acid (KAPA) to form 7,8-diaminopelargonic acid (DAPA). It is the only animotransferase known to utilize SAM as an amino donor

## Reactions
8-Amino-7-oxononanoate + S-adenosyl-L-methionine => a sulfurated [sulfur carrier] + 7,8-Diaminononanoate

## Metabolites
7,8-Diaminononanoate; 8-Amino-7-oxononanoate; a sulfurated [sulfur carrier]; S-Adenosyl-4-methylthio-2-oxobutanoate; S-Adenosylmethionine

## Gene Ontology
Function: adenosylmethionine-8-amino-7-oxononanoate transaminase activity; binding; catalytic activity; cofactor binding; pyridoxal phosphate binding; transaminase activity; transferase activity; transferase activity, transferring nitrogenous groups
Process: biotin biosynthetic process; biotin metabolic process; metabolic process; small molecule metabolic process; vitamin metabolic process; water-soluble vitamin metabolic process